Organism: Vibrio parahaemolyticus serotype O3:K6 (strain RIMD 2210633)

Sub-pathway: L-histidine from 5-phospho-alpha-D-ribose 1-diphosphate
Step 1 of 9: ATP phosphoribosyltransferase, gene hisG (VP1137), UniProt Q87QL2, EC 2.4.2.17
  1-(5-phospho-beta-D-ribosyl)-ATP + diphosphate = 5-phospho-alpha-D-ribose 1-diphosphate + ATP [RHEA:18473]
  Cofactors: Mg(2+)
  Regulation: Feedback inhibited by histidine.
  Location: Cytoplasm
  Function: Catalyzes the condensation of ATP and 5-phosphoribose 1-diphosphate to form N'-(5'-phosphoribosyl)-ATP (PR-ATP). Has a crucial role in the pathway because the rate of histidine biosynthesis seems to be controlled primarily by regulation of HisG enzymatic activity.
  Evidence for the pathway: by sequence model
Step 2 of 9: Histidine biosynthesis bifunctional protein HisIE, gene hisI (VP1144), UniProt Q87QK5, EC 3.5.4.19, 3.6.1.31
  1-(5-phospho-beta-D-ribosyl)-ATP + H2O = 1-(5-phospho-beta-D-ribosyl)-5'-AMP + diphosphate + H(+) [RHEA:22828]
  1-(5-phospho-beta-D-ribosyl)-5'-AMP + H2O = 1-(5-phospho-beta-D-ribosyl)-5-[(5-phospho-beta-D-ribosylamino)methylideneamino]imidazole-4-carboxamide [RHEA:20049]
  Location: Cytoplasm
  Evidence for the pathway: by sequence model
Step 3 of 9: Histidine biosynthesis bifunctional protein HisIE, gene hisI (VP1144), UniProt Q87QK5, EC 3.5.4.19, 3.6.1.31
  1-(5-phospho-beta-D-ribosyl)-ATP + H2O = 1-(5-phospho-beta-D-ribosyl)-5'-AMP + diphosphate + H(+) [RHEA:22828]
  1-(5-phospho-beta-D-ribosyl)-5'-AMP + H2O = 1-(5-phospho-beta-D-ribosyl)-5-[(5-phospho-beta-D-ribosylamino)methylideneamino]imidazole-4-carboxamide [RHEA:20049]
  Location: Cytoplasm
  Evidence for the pathway: by sequence model
Step 4 of 9: 1-(5-phosphoribosyl)-5-[(5-phosphoribosylamino)methylideneamino] imidazole-4-carboxamide isomerase, gene hisA (VP1142), UniProt Q87QK7, EC 5.3.1.16
  1-(5-phospho-beta-D-ribosyl)-5-[(5-phospho-beta-D-ribosylamino)methylideneamino]imidazole-4-carboxamide = 5-[(5-phospho-1-deoxy-D-ribulos-1-ylimino)methylamino]-1-(5-phospho-beta-D-ribosyl)imidazole-4-carboxamide [RHEA:15469]
  Location: Cytoplasm
  Evidence for the pathway: by sequence model
Step 5 of 9: Imidazole glycerol phosphate synthase subunit HisF, gene hisF (VP1143), UniProt Q87QK6, EC 4.3.2.10
  5-[(5-phospho-1-deoxy-D-ribulos-1-ylimino)methylamino]-1-(5-phospho-beta-D-ribosyl)imidazole-4-carboxamide + L-glutamine = D-erythro-1-(imidazol-4-yl)glycerol 3-phosphate + 5-amino-1-(5-phospho-beta-D-ribosyl)imidazole-4-carboxamide + L-glutamate + H(+) [RHEA:24793]
  Location: Cytoplasm
  Function: IGPS catalyzes the conversion of PRFAR and glutamine to IGP, AICAR and glutamate. The HisF subunit catalyzes the cyclization activity that produces IGP and AICAR from PRFAR using the ammonia provided by the HisH subunit.
  Evidence for the pathway: by sequence model
Step 5 of 9: Imidazole glycerol phosphate synthase subunit HisH, gene hisH (VP1141), UniProt Q87QK8, EC 4.3.2.10, 3.5.1.2
  5-[(5-phospho-1-deoxy-D-ribulos-1-ylimino)methylamino]-1-(5-phospho-beta-D-ribosyl)imidazole-4-carboxamide + L-glutamine = D-erythro-1-(imidazol-4-yl)glycerol 3-phosphate + 5-amino-1-(5-phospho-beta-D-ribosyl)imidazole-4-carboxamide + L-glutamate + H(+) [RHEA:24793]
  L-glutamine + H2O = L-glutamate + NH4(+) [RHEA:15889]
  Location: Cytoplasm
  Evidence for the pathway: by sequence model
Step 6 of 9: Histidine biosynthesis bifunctional protein HisB, gene hisB (VP1140), UniProt Q87QK9, EC 3.1.3.15, 4.2.1.19
  D-erythro-1-(imidazol-4-yl)glycerol 3-phosphate = 3-(imidazol-4-yl)-2-oxopropyl phosphate + H2O [RHEA:11040]
  L-histidinol phosphate + H2O = L-histidinol + phosphate [RHEA:14465]
  Cofactors: Mg(2+), Zn(2+)
  Location: Cytoplasm
  Evidence for the pathway: by sequence model
Step 7 of 9: Histidinol-phosphate aminotransferase, gene hisC (VP1139), UniProt Q87QL0, EC 2.6.1.9
  L-histidinol phosphate + 2-oxoglutarate = 3-(imidazol-4-yl)-2-oxopropyl phosphate + L-glutamate [RHEA:23744]
  Cofactors: pyridoxal 5'-phosphate
  Evidence for the pathway: by sequence model
Step 8 of 9: Histidine biosynthesis bifunctional protein HisB, gene hisB (VP1140), UniProt Q87QK9, EC 3.1.3.15, 4.2.1.19
  D-erythro-1-(imidazol-4-yl)glycerol 3-phosphate = 3-(imidazol-4-yl)-2-oxopropyl phosphate + H2O [RHEA:11040]
  L-histidinol phosphate + H2O = L-histidinol + phosphate [RHEA:14465]
  Cofactors: Mg(2+), Zn(2+)
  Location: Cytoplasm
  Evidence for the pathway: by sequence model
Step 9 of 9: Histidinol dehydrogenase, gene hisD (VP1138), UniProt Q87QL1, EC 1.1.1.23
  L-histidinol + 2 NAD(+) + H2O = L-histidine + 2 NADH + 3 H(+) [RHEA:20641]
  Cofactors: Zn(2+)
  Function: Catalyzes the sequential NAD-dependent oxidations of L-histidinol to L-histidinaldehyde and then to L-histidine.
  Evidence for the pathway: by sequence model

Pathway: L-histidine biosynthesis (amino-acid biosynthesis) in Vibrio parahaemolyticus serotype O3:K6 (strain RIMD 2210633).
